Pathway figure: Mode of BMP signaling determines Smad dependent and independent pathways
Paper: Bioinspired Collagen Scaffolds in Cranial Bone Regeneration: From Bedside to Bench. Justine C. Lee, et al. Adv Healthc Mater. ;6(17):10.1002/adhm.201700232. PMC5831258, F4
Candidate Mus musculus genes, from OCR of the figure and alias matching: Smad5, Smad1, Apk, ras, Smad4, Runx2

Caption: Mode of BMP signaling determines Smad dependent and independent pathways. In the BMP-mediated signaling complex, BMP dimers bind to type I BMPR dimers and recruit type II BMPR dimers to the complex resulting in caveolae-mediated internalization and activation of the non-canonical (Smad independent) pathways including PI3K/Akt, p38 MAPK, ERK1/2, and JNK1/2. While the non-canonical pathways are not as well characterized as the canonical (Smad dependent pathways), BMP stimulation has been found to upregulate both Ras and TAK-1 phosphorylation, the upstream MAPKKKs for the ERK pathway and JNK pathways, respectively.[] In addition, recent work in our laboratory has demonstrated an interdependence of ERK1/2 and JNK1/2 activation in hMSCs undergoing osteogenic differentiation on collagen glycosaminoglycan scaffolds (JCL, unpublished data). When type I and type II receptors are assembled in a preformed tetrameric complex, Smad dependent canonical pathway is activated via a clathrin-mediated internalization of the receptor complex. Phosphorylated receptor Smads (Smad1/5/8) associate with co-Smad (Smad 4) and translocate to the nucleus to activate Runx2 and other Smad-dependent genes. Crosstalk between the canonical and non-canonical pathways exist at multiple levels. Both p38 MAPK and ERK1/2-mediated phosphorylation has been reported to target Smads for ubiquitination by Smurf1 and proteasomal degradation. Despite the apparent inverse relationship between BMPR-mediated Smad and ERK signaling, both have been reported to contribute to osteogenic differentiation. Adapted with permission.[] Copyright 2015, Elsevier.
